A KEGG ortholog group

[Pathways]
  Endocytosis (map04144)
  Necroptosis (map04217)
  Amyotrophic lateral sclerosis (map05014)
  Pathways of neurodegeneration - multiple diseases (map05022)

[Diseases]
  Frontotemporal dementia and amyotrophic lateral sclerosis (H02342)

[Functional classification]
  KEGG Orthology (KO) > Brite Hierarchies > Protein families: genetic information processing > Membrane trafficking
  KEGG Orthology (KO) > Brite Hierarchies > Protein families: signaling and cellular processes > Exosome
  Membrane trafficking > Endosome - Lysosome transport > Endosomal sorting complexes required for transport (ESCRT) > ESCRT-III complex
  Exosome > Exosomal proteins > Exosomal proteins of other body fluids (saliva and urine)

This ortholog is charged multivesicular body protein 2B.
KEGG ortholog K12192
Symbol: CHMP2B

[Genes in model organisms]
  Homo sapiens (human): CHMP2B
  Mus musculus (house mouse): Chmp2b
  Drosophila melanogaster (fruit fly): CHMP2B
  Caenorhabditis elegans (nematode): C01A2.4
  Arabidopsis thaliana (thale cress): VPS2.3
  Rattus norvegicus (rat): Chmp2b
  Danio rerio (zebrafish): chmp2bb, chmp2ba
  Oryza sativa japonica (Japanese rice): 4348891

[References]
  Han JH et al. The functional analysis of the CHMP2B missense mutation associated with neurodegenerative diseases in the endo-lysosomal pathway. Biochem Biophys Res Commun 421:544-9 (2012) doi:10.1016/j.bbrc.2012.04.041
  Skibinski G et al. Mutations in the endosomal ESCRTIII-complex subunit CHMP2B in frontotemporal dementia. Nat Genet 37:806-8 (2005) doi:10.1038/ng1609
